EC 6.3.4.15: biotin-[biotin carboxyl-carrier protein] ligase (BRENDA) (part 4 of 4)
Reaction: ATP + biotin + [biotin carboxyl-carrier protein]-L-lysine = AMP + diphosphate + [biotin carboxyl-carrier protein]-N6-biotinyl-L-lysine

Molecular weight:
- 26000 Da (2 * 26000, calculated. Equilibrium analytical ultracentrifugation measurements performed on the apoenzyme and its complexes with biotin and bio-5-AMP all yield molecular weights for the protein consistent with a dimer. Regardless of ligation state the Pyrococcus horikoshii enzyme is a dimer); Pyrococcus horikoshii [Daniels 2010]
- 26071 Da (2 * 26071 recombinant enzyme, SDS-PAGE and amino acid sequence calculation); Pyrococcus horikoshii [Bagautdinov 2005a]
- 265000 Da (acetyl-CoA carboxylase-1); Homo sapiens [Pendini 2008c]
- 26630 Da (MALDI TOF mass spectrometry); Sulfurisphaera tokodaii [Li 2006]
- 29500 Da (monomeric enzyme, gel filtration); Mycobacterium tuberculosis [Bennett 2008]
- 35000 Da (x * 35000, recombinant enzyme, SDS-PAGE); Escherichia coli [Parthasarathy 2005]
- 35300 Da (SDS-PAGE); Escherichia coli [Chapman-Smith 2001]
- 35310 Da (MALDI TOF mass spectrometry); Escherichia coli [Li 2006]
- 35500 Da (SDS-PAGE); Escherichia coli K-12 [Verhaegen 2002]
- 38300 Da (2 * 38300, calculated from amino acid sequence); Staphylococcus aureus [Soares da Costa 2014]
- 51200 Da (sedimentation equilibrium study); Pyrococcus horikoshii [Daniels 2010]
- 53900 Da (recombinant enzyme, light scattering study); Pyrococcus horikoshii [Bagautdinov 2005a]
- 56000 Da (dimeric enzyme, gel filtration); Mycobacterium tuberculosis [Bennett 2008]
- 73000 Da (x * 73000, recombinant His9-tagged BPL, SDS-PAGE); Candida albicans [Pendini 2008b]
- 76000 Da (sedimentation equilibrium analysis); Staphylococcus aureus [Soares da Costa 2014]
- 7909 Da (liquid-chromatography electrospray ionisation ion-trap mass spectroscopy); Pyrococcus horikoshii [Bagautdinov 2007]
- 82000 Da (SDS-PAGE); Homo sapiens [Gralla 2008]

pH optimum:
- 7.3 (assay at); Homo sapiens [Lee 2010a]
- 7.5 (assay at); Aquifex aeolicus, Sulfurisphaera tokodaii [Tron 2009, Sueda 2013]
- 8 (assay at); Escherichia coli, Mycobacterium tuberculosis, Candida albicans, Homo sapiens, Sulfurisphaera tokodaii [Choi-Rhee 2004, Bennett 2008, Ng 2008, Pendini 2008b, Lee 2010b, Sueda 2009]

Temperature optimum:
- 30 °C (assay at); Bacillus subtilis, Escherichia coli, Homo sapiens, Saccharomyces cerevisiae, Giardia intestinalis, Leuconostoc mesenteroides, Trypanosoma cruzi, Methanocaldococcus jannaschii, Cutibacterium acnes, Pyrococcus horikoshii, Sulfurisphaera tokodaii [Slavoff 2008, Lee 2010a, Lee 2010b, Sueda 2013]
- 36 °C (wild type enzyme and mutant enzymes birA311, birA825, birA301, and birA352); Escherichia coli [Barker 1981a]
- 37 °C (assay at); Escherichia coli, Mycobacterium tuberculosis, Candida albicans [Choi-Rhee 2004, Bennett 2008, Ng 2008, Pendini 2008b, Howarth 2008]
- 65 °C (binding assays at); Aquifex aeolicus [Tron 2009]
- 80 °C (assay at); Sulfurisphaera tokodaii [Sueda 2009]

Thermal stability:
- melting temperature does not change significantly in presence of ATP, GTP, CTP or UTP; Mycobacterium tuberculosis [Bond 2017]
- mutant enzymes birA707, birA361 and birA91 with strikingly altered thermosensitivity; Escherichia coli [Barker 1981a]
- 55 °C (melting temperature, BirA-GFP fusion protein. Enzyme is not able to refold after the first cycle of heat denaturation); Mycobacterium tuberculosis [Bond 2017]
- 61 °C (melting temperature, BirA-GFP fusion protein, presence of 1 mM biotin); Mycobacterium tuberculosis [Bond 2017]
- 71 °C (melting temperature, BirA-GFP fusion protein, presence of both 1 mM biotin and 1 mM ATP); Mycobacterium tuberculosis [Bond 2017]
- 80 °C (no denaturation); Sulfurisphaera tokodaii [Sueda 2006]

Storage:
- -80°C, 1-2 mg/ml purified recombinant His6-tagged enzyme, in 50 mM Tris-HCl, pH 7.5, 0.5 mM EDTA, pH 8.0, 250 mM NaCl, at least 6 months without loss of activity; Staphylococcus aureus [Pendini 2008a]
- 4°C, immobilized recombinant enzyme, PBS, completely stable for 4 weeks, loss of activity after 5 months; Escherichia coli [Parthasarathy 2005]

Crystal structure:
- apoenzyme, in complex with biotin, and complexed with biotinyl-5'-AMP, hanging drop vapor diffusion method, using; Staphylococcus aureus [Pendini 2013]
- EcBPL domains determination through X-ray crystallography at 2.3 A resolution, and determination of the crystal structure of EcBPL in complex with biotin; Escherichia coli [Pendini 2008c]
- hanging drop vapor diffusion method, using 8-12% (w/v) PEG8000 in 0.1 M Tris pH 7.5 or 8.0 and 10% (v/v) glycerol; Staphylococcus aureus [Soares da Costa 2012]
- molecular docking of benzoxazolone derivatives in the active site region. Presence of a functional group attached either to the benzene ring or to the pyrole ring incresases binding efficacy; Staphylococcus aureus [Sam 2015]
- oil-microbatch method using PEG 20000 as a precipitant; Pyrococcus horikoshii [Bagautdinov 2007]
- PhBPL in complex with biotin, ATP and biotinyl-5'-AMP, X-ray diffraction and structure analysis at 1.6 A, 1.6 A, 1.45 A resolution, respectively. Structure-function relationship, modelling, overview; Pyrococcus horikoshii [Pendini 2008c]
- purified recombinant enzyme, 0.003 ml of 5 mg/ml protein in 2.5 mM desthiobiotin in 20 mM Tris-HCl pH 8.0, 50 mM NaCl, 1 mM PMSF and 1 mM DTT, is mixed with 0.003 ml of reservoir solution containing 12-16% w/v of both PEG 4000 and PEG 8000 in 0.1 M HEPES, pH 7.5, X-ray diffraction structure determination and analysis at 2.8 A resolution; Mycobacterium tuberculosis [Gupta 2008]
- purified recombinant enzyme, complexed with biotinyl-5'-AMP, biotin, adenosine, or mutant biotin carboxyl carrier protein PhBCCPN76, X-ray diffraction structure determination at 2.0-2.7 A resolution, analysis, and modelling. The non-hydrolyzable intermediate analogue biotinol-5'-AMP does not provide analyzable complex crystals; Pyrococcus horikoshii [Bagautdinov 2008]
- purified recombinant enzyme, hanging-drop vapour-diffusion method, 0.001 ml of 15 mg/ml protein solution is mixed with 0.001 ml of reservoir solution containing 8% PEG 8000 and 0.1 M TrisHCl pH 8.0., at 4°C or 20°C, crystals appear within 24 h, X-ray diffraction structure determination and analysis at 2.3 A resolution; Staphylococcus aureus [Pendini 2008a]
- purified recombinant native and selenomethionine-labeled enzyme comprising residues 1-125, sitting drop method, 9.87 mg/ml protein in 20 mM Tris-HCl, pH 8.0, 500 mM NaCl, 0.001 ml protein solution is mixed with 0.001 ml precipitation solution containing 10.5% PEG 2000, 0.1 M acetate-NaOH, pH 5.5, the drop is overlaid with a 1:1 mixture of silicone and paraffin oil allowing slow water evaporation from the drop, 22°C, preliminary X-ray diffraction structure determination and analysis at 1.45-1.6 A resolution; Pyrococcus horikoshii [Bagautdinov 2005b]
- purified recombinant native and selenomethionine-labeled enzyme, sitting drop method, 9.87 mg/ml protein in 20 mM Tris-HCl, pH 8.0, 500 mM NaCl, 0.001 ml protein solution is mixed with 0.001 ml precipitation solution containing 10.5% PEG 2000, 0.1 M acetate-NaOH, pH 5.5, the drop is overlaid with a 1:1 mixture of silicone and paraffin oil allowing slow water evaporation from the drop, 22°C, preliminary X-ray diffraction structure determination and analysis at 1.45-1.6 A resolution; Pyrococcus horikoshii [Bagautdinov 2005a]
- purified recombinant wild-type and mutant R40G enzymes free and in complex with ligands ATP and/or biotin, hanging drop vapour diffusion method, 0.002 ml of protein solution with 5 or 6 mg/ml wild-type or mutant protein, respectively, is mixed with 0.001 ml of reservoir solution containing 0.1M Mes, 0.2 M ammonium sulfate, 15% w/v PEG 5000 monoethyl ether, pH 6.5, with or without 2 mM D-biotin and 5 mM ATP, 17°C, a few hours for the free enzyme, 4-14 days for the complexed enzyme, X-ray diffraction structure determination and analysis at 2.3-2.55 A resolution, molecular modeling; Aquifex aeolicus [Tron 2009]
- structures of dehydrated and hydrated BirA, at 2.69 A and 2.8 A resolution, respectively. Dehydration of BirA crystals traps both the apo and active conformations in its asymmetric unit. The crystal lattice rearrangement due to shrinkage in the dehydrated Mtb-BirA crystals ensues structural order of otherwise flexible ligand-binding loops L4 and L8 in apo BirA. In addition, crystal dehydration results in a shift of 3.5 A in the flexible loop L6, a proline-rich loop unique to Mycobacterium tuberculosis complex as well as around the L11 region. The shift in loop L11 in the C-terminal domain on dehydration emulates the action responsible for the complex formation with its protein ligand biotin carboxyl carrier protein domain of ACCA3. The two subunits A and B, though related by a noncrystallographic twofold symmetry, assemble into an asymmetric dimer representing the ligand-bound and ligand-free states of the protein, respectively Mycobacterium tuberculosis; Mycobacterium tuberculosis [Gupta 2010]
- structures of the apo-form and in complex with reaction intermediate biotinyl-5'-AMP. Binding of the reaction intermediate leads to clear disorder-to-order transitions. A conserved lysine, Lys138, in the active site is essential for biotinylation; Mycobacterium tuberculosis [Ma 2014]

Cloning:
- coding region of birA biotin-protein ligase gene cloned from genomic DNA by PCR, verfied by sequencing and expressed in mouse erythroleukemic cells; Escherichia coli [de Boer 2003]
- codon-optimized expression in Escherichia coli; Mycobacterium tuberculosis [Bond 2017]
- construction and expression of the C-terminal 87 amino acids of biotin carboxyl carrier protein, i.e. BCCP-87. cross-species activity of BPLs permitts functional cloning of the cDNA for yeast BPL through genetic complementation with a conditional lethal birA- strain of Escherichia coli; Escherichia coli [Pendini 2008c]
- cross-species activity of BPLs permitts functional cloning of the cDNA for human BPL through genetic complementation with a conditional lethal birA? strain of Escherichia coli; Homo sapiens [Pendini 2008c]
- cross-species activity of BPLs permitts functional cloning of the cDNA for yeast BPL through genetic complementation with a conditional lethal birA? strain of Escherichia coli; Saccharomyces cerevisiae [Pendini 2008c]
- DNA and amino acid sequence determination and analysis, overexpression in Escherichia coli strain BL21; Pyrococcus horikoshii [Bagautdinov 2005a]
- doxycycline-regulated expression of a secreted variant of Escherichia coli biotin ligase BirA with target proteins containing a 13-residue biotin acceptor peptide appended to their extracellular domain, co-expression with three different G-protein coupled receptors, i.e. protease-activated receptors 1 and 2, and the platelet ADP receptor, P2Y12, which become biotinylated, in CHO-K1 Tet-On cells on the cell surface, overview; Escherichia coli [Mize 2008]
- expressed as thioredoxin- and maltose binding protein-fusion proteins in Escherichia coli BL21(DE3) cells; Escherichia coli [Li 2012]
- expressed in Escherichia coli BL21 cells; Staphylococcus aureus [Pendini 2013]
- expressed in Escherichia coli DH5alpha cells; Corynebacterium glutamicum [Peters-Wendisch 2012]
- expression as His6-tagged enzyme in strain BL21(DE3); Escherichia coli [Howarth 2008]
- expression in Escherichia coli; Mycobacterium tuberculosis [Gupta 2010]
- expression in Escherichia coli BL21(DE3); Sulfurisphaera tokodaii [Sueda 2006]
- expression in Escherichia coli strain JM109; Escherichia coli K-12 [Verhaegen 2002]
- expression in Escherichia coli strains DH5alpha and BL21(DE3); Magnetospirillum magneticum [Maeda 2008]
- expression of BirA from pET-based vector pHBA in Escherichia coli BL21 (lambdaDE3); Escherichia coli [Chapman-Smith 2001]
- expression of HCS in Spodoptera frugiperda Sf9 cells and in Hi5 insect cells using the baculovirus transfection system; Homo sapiens [Lee 2010a]
- expression of His9-tagged BPL in Saccharomyces cerevisiae strain w303, functional complementation of the conditional lethal birA85 Escherichia coli strain BM4062; Candida albicans [Pendini 2008b]
- gene birA, expression of His-tagged wild-type and mutant enzymes in strain JM109, expression of enzyme in strain BM4092 unbiotinylated form; Escherichia coli [Choi-Rhee 2004]
- gene birA, functional expression of N-terminally and C-terminally multiply tagged enzyme in Saccharomyces cerevisiae, low level expression of the surface-displayed enzyme, expression of avitagged-BirA in Saccharomyces cerevisiae, overview; Escherichia coli [Parthasarathy 2005]
- gene Rv3279c, DNA and amino acid sequence determination and analysis, expression of C-terminally Strep-tagged BirA in Escherichia coli; Mycobacterium tuberculosis [Gupta 2008]
- overexpression in Escherichia coli; Bacillus subtilis, Homo sapiens, Saccharomyces cerevisiae, Giardia intestinalis, Leuconostoc mesenteroides, Trypanosoma cruzi, Methanocaldococcus jannaschii, Cutibacterium acnes, Pyrococcus horikoshii, Escherichia coli, Sulfurisphaera tokodaii [Slavoff 2008, Li 2006]
- overexpression of the enzyme comprising residues 1-125 in Escherichia coli strain BL21; Pyrococcus horikoshii [Bagautdinov 2005b]

Purification:
- HisTrap column chromatography, Ni-NTA resin column chromatography, and Superdex 75 gel filtration; Escherichia coli [Li 2012]
- mutants K277E, R317E, and K321E; Escherichia coli [Chapman-Smith 2001]
- Ni-NTA column chromatography, and Superdex 200 gel filtration; Staphylococcus aureus [Soares da Costa 2014]
- recombinant C-terminally Strep-tagged BirA from Escherichia coli; Mycobacterium tuberculosis [Gupta 2008]
- recombinant enzyme comprising residues 1-125 from Escherichia coli strain BL21; Pyrococcus horikoshii [Bagautdinov 2005b]
- recombinant enzyme from Escherichia coli; Bacillus subtilis, Saccharomyces cerevisiae, Giardia intestinalis, Leuconostoc mesenteroides, Trypanosoma cruzi, Methanocaldococcus jannaschii, Cutibacterium acnes, Pyrococcus horikoshii [Slavoff 2008]
- recombinant enzyme from Escherichia coli strain BL21 in a chromatographic procedure comprising several steps; Pyrococcus horikoshii [Bagautdinov 2005a]
- recombinant enzyme from Escherichia coli, the human enzyme degrades significantly during isolation; Homo sapiens [Slavoff 2008]
- recombinant enzyme from Saccharomyces cerevisiae, immobilization of the recombinant enzyme; Escherichia coli [Parthasarathy 2005]
- recombinant His-tagged enzyme from Escherichia coli strain BL21(DE3) by nickel affinity chromatography and ultrafiltration; Staphylococcus aureus [Pendini 2008a]
- recombinant His-tagged wild-type and mutant enzymes from strain JM109 by nickel affinity chromatography; Escherichia coli [Choi-Rhee 2004]
- recombinant His6-tagged enzyme from strain BL21(DE3) by nickel affinity chromatography; Escherichia coli [Howarth 2008]
- recombinant His9-tagged BPL from Saccharomyces cerevisiae strain w303 by nickel affinity and cation exchange chromatography; Candida albicans [Pendini 2008b]
- recombinant human HCS from Hi5 insect cells by nickel affinity chromatography, anion exchange chromatography, and gel filtration; Homo sapiens [Lee 2010a]
- recombinant protein; Pyrococcus horikoshii [Daniels 2010]
- Super Q Toyopearl 650M column chromatography, Bio-Scale CHT-20-I column chromatography, and HiLoad 16/60 Superdex 200 gel filtration; Pyrococcus horikoshii [Bagautdinov 2007]

Application:
- analysis (SH2 domain-based tyrosine kinase assay using biotin ligase modified with a terbium(III) complex. An SH2 domain from lymphocyte-specific tyrosine kinase is genetically fused to a truncated biotin carboxyl carrier protein, and the resulting fusion protein is labeled through biotinylation with biotin protein ligase carrying multiple copies of a luminescent Tb3+ complex. The labeled SH2 fusion proteins are employed to detect a phosphorylated peptide immobilized on the surface of the microtiter plate, where the phosphorylated peptide is produced by phosphorylation to the substrate peptide by Src tyrosine kinase. The assay allows for a reliable determination of the activity of Src kinase lower than 10 ng/mL); Sulfurisphaera tokodaii [Sueda 2013]
- analysis (biotin-mediated ATP-diphosphate assay which does not require the isolation of the apoenzyme and is simple and convenient for use on a routine assay. The procedure is specifically designed for assay of enzyme from adipose tissue of biotin-deficient rats. W); Rattus norvegicus [Landman 1976]
- analysis (biotinylation of apo-carboxyl carrier protein, a subunit of acetyl-CoA carboxylase from E. coli is a sensitive and convenient assay method for biotin-[acetyl-CoA-carboxylase] ligase); Homo sapiens [Landman 1996]
- analysis (development of a high-throughput assay building on the principle of differential scanning fluorimetry of GFP-tagged proteins); Mycobacterium tuberculosis [Bond 2017]
- analysis (fluorescent probe (4S)-4-[5-(1-[3-[(7-nitro-2,1,3-benzoxadiazol-4-yl)amino]propyl]-1H-1,2,3-triazol-4-yl)pentyl]tetrahydro-1H-thieno[3,4-d]imidazol-2(3H)-one is synthesized by Bpl in vivo, accumulates in cytoplasm and can be used to gain insights into the mechanism of uptake, efflux and metabolism of BPL inhibitors); Staphylococcus aureus [Paparella 2017]
- diagnostics (BirA can be useful for specific in vivo labeling of proteins in cell cultures by biotinylation); Escherichia coli [Howarth 2008]
- drug development (the enzyme is a potential target for anti-mycobacterial drugs); Mycobacterium tuberculosis [Bennett 2008]
- drug development (the enzyme is a target for the design of effective antifungal drugs); Candida albicans [Pendini 2008b]
- drug development (the enzyme is a target for the design of effective antitubercular drugs); Mycobacterium tuberculosis [Gupta 2008]
- synthesis (in vivo biotinylation of bacterial magnetic particles synthesized by Magnetospirillum magneticum AMB-1 by heterologous expression of Escherichia coli biotin ligase. To biotinylate bacterial magnetic particles in vivo, biotin acceptor peptide is fused to a bacterial magnetic particles surface protein, Mms13, and Escherichia coli biotin ligase is simultaneously expressed in the truncated form lacking the DNA-binding domain. The biotinylated biotin acceptor protein-displaying bacterial magnetic particles are then exposed to streptavidin by simple mixing. The streptavidin-binding capacity of bacterial magnetic particles biotinylated in vivo is 35fold greater than that of bacterial magnetic particles biotinylated in vitro); Escherichia coli [Maeda 2010]
- synthesis (production of [35S]-biotin from Na-35SO4 and desthiobiotin with a specific activity of 30.7 Ci/mmol by expression of the biotinylation domain from the Plasmodium falciparum acetyl-CoA carboxylase in Escherichia coli as a biotinylation substrate. Overexpression of the biotin synthase, BioB, and biotin ligase, BirA, increases biotinylation of the biotinylation domain 160fold over basal levels. Biotinylated biotinylation domain is purified by affinity chromatography, and free biotin is liberated using acid hydrolysis); Plasmodium falciparum [Delli-Bovi 2010]
- synthesis (site-directed antibody immobilization by fusing biotin carboxyl carrier protein BCCP to the IgG-binding domain of Protein A, and the resulting fusion protein is immobilized on the biotin protein ligase-modified gold surface of the sensor chip for quartz crystal microbalance through complexation between BCCP and biotin protein ligase. The layer of the IgG-binding domain is successfully captured the antibody, and the antibody retains high antigen-binding capability); Sulfurisphaera tokodaii [Miyao 2015]
- synthesis (the enzyme is utilized to synthesize site-specific biotinylated proteins via a biotin acceptor peptide tag); Escherichia coli [Parthasarathy 2005]

Names used:
- the BPL of Mycobacterium tuberculosis belongs to the group I enzymes, monofunctional enzymes lacking the N-terminal HTH domain; Mycobacterium tuberculosis [Bennett 2008]
- the enzyme belongs to the biotin-dependent acetyl-CoA carboxylases/transcarboxylases; Mycobacterium tuberculosis [Gupta 2008]
- bacterial BirA biotin ligase; Escherichia coli [de Boer 2003]
- biotin acetyl-CoA carboxylase ligase; Mycobacterium tuberculosis [Gupta 2008]
- biotin ligase; Escherichia coli, Bacillus subtilis, Homo sapiens, Saccharomyces cerevisiae, Giardia intestinalis, Leuconostoc mesenteroides, Trypanosoma cruzi, Methanocaldococcus jannaschii, Cutibacterium acnes, Pyrococcus horikoshii [Parthasarathy 2005, Slavoff 2008, Howarth 2008, Mize 2008, Li 2012]
- biotin protein ligase; Escherichia coli, Pyrococcus horikoshii, Mycobacterium tuberculosis, Staphylococcus aureus, Candida albicans, Homo sapiens, Saccharomyces cerevisiae, Escherichia coli K-12, Aquifex aeolicus, Sulfurisphaera tokodaii, Corynebacterium glutamicum [Chapman-Smith 2001, Choi-Rhee 2004, Bagautdinov 2007, Streaker 2006, Bennett 2008, Pendini 2008a, Ng 2008, Pendini 2008b, Pendini 2008c, Bagautdinov 2008, Verhaegen 2002, Tron 2009, Sueda 2009, Sueda 2013, Peters-Wendisch 2012, Soares da Costa 2012, Soares da Costa 2014, Pendini 2013]
- biotin-protein ligase; Pyrococcus horikoshii [Bagautdinov 2005a, Bagautdinov 2005b]
- BirA; Escherichia coli, Mycobacterium tuberculosis, Escherichia coli K-12, Corynebacterium glutamicum, Bacillus subtilis, Francisella tularensis subsp. novicida, Staphylococcus aureus [Chapman-Smith 2001, Parthasarathy 2005, Choi-Rhee 2004, Chen 2007, Bennett 2008, Gupta 2008, Ng 2008, Slavoff 2008, Howarth 2008, Mize 2008, Verhaegen 2002, Gupta 2010, Peters-Wendisch 2012, Li 2012, Lu 2014, Wang 2015, Feng 2015, Bond 2017, Henke 2016, Henke 2014]
- BirA (bifunctional protein, catalyzes post-translational biotin addition to a biotin-dependent carboxylase and binds sequence-specifically to DNA to repress transcription initiation at the biotin biosynthetic operon); Escherichia coli [Streaker 2006]
- BirA protein; Escherichia coli [Chapman-Smith 2001]
- BPL; Escherichia coli, Pyrococcus horikoshii, Mycobacterium tuberculosis, Staphylococcus aureus, Candida albicans, Homo sapiens, Saccharomyces cerevisiae, Escherichia coli K-12, Aquifex aeolicus, Sulfurisphaera tokodaii [Choi-Rhee 2004, Bagautdinov 2007, Bennett 2008, Pendini 2008a, Ng 2008, Pendini 2008b, Pendini 2008c, Bagautdinov 2008, Verhaegen 2002, Tron 2009, Daniels 2010, Sueda 2009, Sueda 2013, Soares da Costa 2012, Soares da Costa 2014, Pendini 2013, Miyao 2015, Tieu 2014, Lu 2014]
- group I biotin protein ligase; Mycobacterium tuberculosis [Bennett 2008]
- HCS; Homo sapiens, Saccharomyces cerevisiae, Escherichia coli, Arabidopsis thaliana [Gralla 2008, Pendini 2008c, Bailey 2010, Lee 2010a, Zempleni 2009, Yokoi 2009, Lee 2010b, Wijeratne 2010, Chen 2013]
- Holocarboxylase synthetase; Escherichia coli, Homo sapiens, Saccharomyces cerevisiae [Chapman-Smith 2001, Gralla 2008, Pendini 2008c, Bailey 2010, Lee 2010a, Zempleni 2009, Yokoi 2009, Lee 2010b, Wijeratne 2010]
- holocarboxylase synthetase 1; Arabidopsis thaliana [Chen 2013]
- STK_15250 (locus name); Sulfurisphaera tokodaii [Sueda 2006, Li 2006]
- yBL; Saccharomyces cerevisiae [Chen 2007]

References:
[Barker 1981a] Barker, D.F.; Campbell, A.M. The birA gene of Escherichia coli encodes a biotin holoenzyme synthetase (1981), J. Mol. Biol., 146, 451-467.
[Landman 1976] Landman, A.D.; Desjardins, P.R.; Dakshinamurti, K. A simple assay for acetyl-CoA holocarboxylase synthetase (1976), Can. J. Biochem., 54, 813-815.
[Landman 1996] Landman, A.D.; Dakshinamurti, K. Enzymatic diagnosis of holocarboxylase synthetase deficiency using apo-carboxyl carrier protein as a substrate (1996), Clin. Chim. Acta, 251, 41-52.
[de Boer 2003] de Boer, E.; Rodriguez, P.; Bonte, E.; Krijgsveld, J.; Katsantoni, E.; Heck, A.; Grosveld, F.; Strouboulis, J. Efficient biotinylation and single-step purification of tagged transcription factors in mammalian cells and transgenic mice (2003), Proc. Natl. Acad. Sci. USA, 100, 7480-7485.
[Chapman-Smith 2001] Chapman-Smith, A.; Mulhern, T.D.; Whelan, F.; Cronan, J.E., Jr.; Wallace, J.C. The C-terminal domain of biotin protein ligase from E. coli is required for catalytic activity (2001), Protein Sci., 10, 2608-2617.
[Bagautdinov 2005a] Bagautdinov, B.; Kuroishi, C.; Sugahara, M.; Kunishima, N. Purification, crystallization and preliminary crystallographic analysis of the biotin-protein ligase from Pyrococcus horikoshii OT3 (2005), Acta Crystallogr. Sect. F, 61, 193-195.
[Parthasarathy 2005] Parthasarathy, R.; Bajaj, J.; Boder, E.T. An immobilized biotin ligase: surface display of Escherichia coli BirA on Saccharomyces cerevisiae (2005), Biotechnol. Prog., 21, 1627-1631.
[Bagautdinov 2005b] Bagautdinov, B.; Kuroishi, C.; Sugahara, M.; Kunishima, N. Crystal structures of biotin protein ligase from Pyrococcus horikoshii OT3 and its complexes: structural basis of biotin activation (2005), J. Mol. Biol., 353, 322-333.
[Choi-Rhee 2004] Choi-Rhee, E.; Schulman, H.; Cronan, J.E. Promiscuous protein biotinylation by Escherichia coli biotin protein ligase (2004), Protein Sci., 13, 3043-3050.
[Bagautdinov 2007] Bagautdinov, B.; Matsuura, Y.; Bagautdinova, S.; Kunishima, N. Crystallization and preliminary X-ray crystallographic studies of the biotin carboxyl carrier protein and biotin protein ligase complex from Pyrococcus horikoshii OT3 (2007), Acta Crystallogr. Sect. F, 63, 334-337.
[Sueda 2006] Sueda, S.; Li, Y.Q.; Kondo, H.; Kawarabayasi, Y. Substrate specificity of archaeon Sulfolobus tokodaii biotin protein ligase (2006), Biochem. Biophys. Res. Commun., 344, 155-159.
[Streaker 2006] Streaker, E.D.; Beckett, D. The biotin regulatory system: kinetic control of a transcriptional switch (2006), Biochemistry, 45, 6417-6425.
[Chen 2007] Chen, I.; Choi, Y.A.; Ting, A.Y. Phage display evolution of a peptide substrate for yeast biotin ligase and application to two-color quantum dot labeling of cell surface proteins (2007), J. Am. Chem. Soc., 129, 6619-6625.
[Gralla 2008] Gralla, M.; Camporeale, G.; Zempleni, J. Holocarboxylase synthetase regulates expression of biotin transporters by chromatin remodeling events at the SMVT locus (2008), J. Nutr. Biochem., 19, 400-408.
[Bennett 2008] Bennett, C.B.; Westmoreland, T.J.; Verrier, C.S.; Blanchette, C.A.; Sabin, T.L.; Phatnani, H.P.; Mishina, Y.V.; Huper, G.; Selim, A.L.; Madison, E.R.; Bailey, D.D.; Falae, A.I.; Galli, A.; Olson, J.A.; Greenleaf, A.L.; Marks, J.R. Yeast screens identify the RNA polymerase II CTD and SPT5 as relevant targets of BRCA1 interaction (2008), PLoS ONE, 3, e1448.
[Gupta 2008] Gupta, V.; Gupta, R.K.; Khare, G.; Surolia, A.; Salunke, D.M.; Tyagi, A.K. Crystallization and preliminary X-ray diffraction analysis of biotin acetyl-CoA carboxylase ligase (BirA) from Mycobacterium tuberculosis (2008), Acta Crystallogr. Sect. F, 64, 524-527.
[Pendini 2008a] Pendini, N.R.; Polyak, S.W.; Booker, G.W.; Wallace, J.C.; Wilce, M.C. Purification, crystallization and preliminary crystallographic analysis of biotin protein ligase from Staphylococcus aureus (2008), Acta Crystallogr. Sect. F, F64, 520-523.
[Ng 2008] Ng, B.; Polyak, S.W.; Bird, D.; Bailey, L.; Wallace, J.C.; Booker, G.W. Escherichia coli biotin protein ligase: characterization and development of a high-throughput assay (2008), Anal. Biochem., 376, 131-136.
[Maeda 2008] Maeda, Y.; Yoshino, T.; Takahashi, M.; Ginya, H.; Asahina, J.; Tajima, H.; Matsunaga, T. Noncovalent immobilization of streptavidin on in vitro- and in vivo-biotinylated bacterial magnetic particles (2008), Appl. Environ. Microbiol., 74, 5139-5145.
[Pendini 2008b] Pendini, N.R.; Bailey, L.M.; Booker, G.W.; Wilce, M.C.; Wallace, J.C.; Polyak, S.W. Biotin protein ligase from Candida albicans: expression, purification and development of a novel assay (2008), Arch. Biochem. Biophys., 479, 163-169.
[Pendini 2008c] Pendini, N.R.; Bailey, L.M.; Booker, G.W.; Wilce, M.C.; Wallace, J.C.; Polyak, S.W. Microbial biotin protein ligases aid in understanding holocarboxylase synthetase deficiency (2008), Biochim. Biophys. Acta, 1784, 973-982.
[Slavoff 2008] Slavoff, S.A.; Chen, I.; Choi, Y.; Ting, A.Y. Expanding the substrate tolerance of biotin ligase through exploration of enzymes from diverse species (2008), J. Am. Chem. Soc., 130, 1160-1162.
[Bagautdinov 2008] Bagautdinov, B.; Matsuura, Y.; Bagautdinova, S.; Kunishima, N. Protein biotinylation visualized by a complex structure of biotin protein ligase with a substrate (2008), J. Biol. Chem., 283, 14739-14750.
[Howarth 2008] Howarth, M.; Ting, A.Y. Imaging proteins in live mammalian cells with biotin ligase and monovalent streptavidin (2008), Nat. Protoc., 3, 534-545.
[Mize 2008] Mize, G.J.; Harris, J.E.; Takayama, T.K.; Kulman, J.D. Regulated expression of active biotinylated G-protein coupled receptors in mammalian cells (2008), Protein Expr. Purif., 57, 280-289.
[Verhaegen 2002] Verhaegen, M.; Christopoulos, T. Recombinant Gaussia luciferase: Overexpression, purification, and analytical application of a bioluminescent reporter for DNA hybridization (2002), Anal. Chem., 74, 4378-4385.
[Bailey 2010] Bailey, L.M.; Wallace, J.C.; Polyak, S.W. Holocarboxylase synthetase: correlation of protein localisation with biological function (2010), Arch. Biochem. Biophys., 496, 45-52.
[Lee 2010a] Lee, C.K.; Cheong, C.; Jeon, Y.H. Substrate recognition characteristics of human holocarboxylase synthetase for biotin ligation (2010), Biochem. Biophys. Res. Commun., 391, 455-460.
[Zempleni 2009] Zempleni, J.; Wijeratne, S.S.; Hassan, Y.I. Biotin (2009), Biofactors, 35, 36-46.
[Yokoi 2009] Yokoi, K.; Ito, T.; Maeda, Y.; Nakajima, Y.; Kurono, Y.; Sugiyama, N.; Togari, H. A case of holocarboxylase synthetase deficiency with insufficient response to prenatal biotin therapy (2009), Brain Dev., 31, 775-778.
[Lee 2010b] Lee, C.K.; Cheong, C.; Jeon, Y.H. The N-terminal domain of human holocarboxylase synthetase facilitates biotinylation via direct interaction with the substrate protein (2010), FEBS Lett., 584, 675-680.
[Tron 2009] Tron, C.M.; McNae, I.W.; Nutley, M.; Clarke, D.J.; Cooper, A.; Walkinshaw, M.D.; Baxter, R.L.; Campopiano, D.J. Structural and functional studies of the biotin protein ligase from Aquifex aeolicus reveal a critical role for a conserved residue in target specificity (2009), J. Mol. Biol., 387, 129-146.
[Wijeratne 2010] Wijeratne, S.S.; Camporeale, G.; Zempleni, J. K12-biotinylated histone H4 is enriched in telomeric repeats from human lung IMR-90 fibroblasts (2010), J. Nutr. Biochem., 21, 310-316.
[Maeda 2010] Maeda, Y.; Yoshino, T.; Matsunaga, T. In vivo biotinylation of bacterial magnetic particles by a truncated form of Escherichia coli biotin ligase and biotin acceptor peptide (2010), Appl. Environ. Microbiol., 76, 5785-5790.
[Daniels 2010] Daniels, K.; Beckett, D. Biochemical properties and biological function of a monofunctional microbial biotin protein ligase (2010), Biochemistry, 49, 5358-5365.
[Delli-Bovi 2010] Delli-Bovi, T.; Spalding, M.; Prigge, S. Overexpression of biotin synthase and biotin ligase is required for efficient generation of sulfur-35 labeled biotin in E. coli (2010), BMC Biotechnol., 10, 73.
[Gupta 2010] Gupta, V.; Gupta, R.; Khare, G.; Salunke, D.; Surolia, A.; Tyagi, A. Structural ordering of disordered ligand-binding loops of biotin protein ligase into active conformations as a consequence of dehydration (2010), PLoS ONE, 5, e9222.
[Sueda 2009] Sueda, S.; Tanaka, H.; Yamagishi, M. A biotin-based protein tagging system (2009), Anal. Biochem., 393, 189-195.
[Sueda 2013] Sueda, S.; Shinboku, Y.; Kusaba, T. An SH2 domain-based tyrosine kinase assay using biotin ligase modified with a terbium(III) complex (2013), Anal. Sci., 29, 491-497.
[Li 2006] Li, Y.Q.; Sueda, S.; Kondo, H.; Kawarabayasi, Y. A unique biotin carboxyl carrier protein in archaeon Sulfolobus tokodaii (2006), FEBS Lett., 580, 1536-1540.
[Peters-Wendisch 2012] Peters-Wendisch, P.; Stansen, K.C.; Goetker, S.; Wendisch, V.F. Biotin protein ligase from Corynebacterium glutamicum: role for growth and L: -lysine production (2012), Appl. Microbiol. Biotechnol., 93, 2493-2502.
[Soares da Costa 2012] Soares da Costa, T.P.; Tieu, W.; Yap, M.Y.; Pendini, N.R.; Polyak, S.W.; Sejer Pedersen, D.; Morona, R.; Turnidge, J.D.; Wallace, J.C.; Wilce, M.C.; Booker, G.W.; Abell, A.D. Selective inhibition of biotin protein ligase from Staphylococcus aureus (2012), J. Biol. Chem., 287, 17823-17832.
[Soares da Costa 2014] Soares da Costa, T.P.; Yap, M.Y.; Perugini, M.A.; Wallace, J.C.; Abell, A.D.; Wilce, M.C.; Polyak, S.W.; Booker, G.W. Dual roles of F123 in protein homodimerization and inhibitor binding to biotin protein ligase from Staphylococcus aureus (2014), Mol. Microbiol., 91, 110-120.
[Li 2012] Li, Y.; Sousa, R. Expression and purification of E. coli BirA biotin ligase for in vitro biotinylation (2012), Protein Expr. Purif., 82, 162-167.
[Pendini 2013] Pendini, N.R.; Yap, M.Y.; Traore, D.A.; Polyak, S.W.; Cowieson, N.P.; Abell, A.; Booker, G.W.; Wallace, J.C.; Wilce, J.A.; Wilce, M.C. Structural characterization of Staphylococcus aureus biotin protein ligase and interaction partners: an antibiotic target (2013), Protein Sci., 22, 762-773.
[Chen 2013] Chen, X.; Chou, H.H.; Wurtele, E.S. Holocarboxylase synthetase 1 physically interacts with histone H3 in Arabidopsis (2013), Scientifica, 2013, 983501.
[Miyao 2015] Miyao, H.; Ikeda, Y.; Shiraishi, A.; Kawakami, Y.; Sueda, S. Immobilization of immunoglobulin-G-binding domain of Protein A on a gold surface modified with biotin ligase (2015), Anal. Biochem., 484, 113-121 .
[Tieu 2014] Tieu, W.; Jarrad, A.M.; Paparella, A.S.; Keeling, K.A.; Soares da Costa, T.P.; Wallace, J.C.; Booker, G.W.; Polyak, S.W.; Abell, A.D. Heterocyclic acyl-phosphate bioisostere-based inhibitors of Staphylococcus aureus biotin protein ligase (2014), Bioorg. Med. Chem. Lett., 24, 4689-4693 .
[Lu 2014] Lu, W.; Levy, M.; Kincaid, R.; Ellington, A. Directed evolution of the substrate specificity of biotin ligase (2014), Biotechnol. Bioeng., 111, 1071-1081 .
[Wang 2015] Wang, Z.; Moslehi-Jenabian, S.; Solem, C.; Jensen, P. Increased expression of pyruvate carboxylase and biotin protein ligase increases lysine production in a biotin prototrophic Corynebacterium glutamicum strain (2015), Eng. Life Sci., 15, 73-82 .
[Sam 2015] Sam, J.; Sharmila, J. Molecular docking of benzoxazolone and its derivatives against Staphylococcus aureus biotin protein ligase (2015), Int. J. Pharm. Sci. Rev. Res., 32, 72-76 .
[Feng 2015] Feng, Y.; Chin, C.; Chakravartty, V.; Gao, R.; Crispell, E.; Weiss, D.; Cronan, J. The atypical occurrence of two biotin protein ligases in Francisella novicida is due to distinct roles in virulence and biotin metabolism (2015), mBio, 6, e00591 .
[Bond 2017] Bond, T.E.H.; Sorenson, A.E.; Schaeffer, P.M. A green fluorescent protein-based assay for high-throughput ligand-binding studies of a mycobacterial biotin protein ligase (2017), Microbiol. Res., 205, 35-39 .
[Henke 2016] Henke, S.K.; Cronan, J.E. The Staphylococcus aureus group II biotin protein ligase BirA is an effective regulator of biotin operon transcription and requires the DNA binding domain for full enzymatic activity (2016), Mol. Microbiol., 102, 417-429 .
[Henke 2014] Henke, S.; Cronan, J. Successful conversion of the Bacillus subtilis BirA group II biotin protein ligase into a group I ligase (2014), PLoS ONE, 9, e96757 .
[Ma 2014] Ma, Q.; Akhter, Y.; Wilmanns, M.; Ehebauer, M.T. Active site conformational changes upon reaction intermediate biotinyl-5-AMP binding in biotin protein ligase from Mycobacterium tuberculosis (2014), Protein Sci., 23, 932-939 .
[Paparella 2017] Paparella, A.; Feng, J.; Blanco-Rodriguez, B.; Feng, Z.; Phetsang, W.; Blaskovich, M.; Cooper, M.; Booker, G.; Polyak, S.; Abell, A. A template guided approach to generating cell permeable inhibitors of Staphylococcus aureus biotin protein ligase (2017), Tetrahedron, 74, 1175-1183 .